Fgf7 (MGI:MGI:95521)
GO-CAM causal activity model. Organism: Mus musculus.

Annotated activities:
- Fgf7 acts causally upstream of or within regulation of branching involved in salivary gland morphogenesis by mesenchymal-epithelial signaling [PMID 18559345]
- Fgf7 acts causally upstream of or within positive regulation of epithelial cell proliferation (occurs in lung) [PMID 17187775]
- Fgf7 acts causally upstream of or within positive regulation of epithelial cell proliferation involved in lung morphogenesis [GO_REF:0000008]
- Fgf7 acts causally upstream of or within positive regulation of cell population proliferation [GO_REF:0000008, PMID 14697353, PMID 15806171]
- Fgf7 acts causally upstream of or within positive regulation of epithelial cell proliferation [PMID 11493558]
- Fgf7 acts causally upstream of or within hair follicle morphogenesis [PMID 11098134]
- Fgf7 acts causally upstream of or within fibroblast growth factor receptor signaling pathway [GO_REF:0000008]
- Fgf7 acts causally upstream of or within branching involved in salivary gland morphogenesis [PMID 18559345]
- Fgf7 has protein binding; input Fgfbp1 [PMID 15806171]
Other statements:
- Fgf7 (located in Golgi apparatus) [PMID 12837279]
- Fgf7 (located in extracellular region) [PMID 12837279]